rno-miR-19a-3p
Homo sapiens, miRTarBase

Content: experimentally tested microRNA to target interactions; genes are those of the organism named

Repressed targets with strong evidence (2):
- FBXO32 (F-box protein 32): Luciferase reporter assay (site AUCCUGUAUAACUUAUUUGCACA); PMID 24117217
- TRIM54 (tripartite motif containing 54): Luciferase reporter assay (site UGUGUUAUAUGUUGUUUUGCACA, UAUGUUGUUUUAAUAAAUGCAGA); PMID 24117217
